Idarubicin Drug Metabolism Action Pathway (SMP0143596)

Organism: Homo sapiens
Category: Metabolite Pathway / Drug Action

Compounds and other labels in the diagram:
Idarubicin